LRRC34 (leucine rich repeat containing 34)
Signalling relations curated in SPIKE. Organism: Homo sapiens.

Upstream: MYC activates (+) LRRC34 by transcription regulation. MYC putative target genes [Zeller 2006, PMID 17093053]
Upstream: CREB1 activates (+) LRRC34 by transcription regulation. CREB1 TF target genes [Sherman 2010, PMID 20864035]